Timm22 (MGI:MGI:1929742)
Organism: Mus musculus
Type: Gene Ontology causal activity model

Annotated activities:
- Timm22 has protein binding; input Pdcd6 [physical interaction: PMID 11591653]
Other statements:
- Timm22 (located in mitochondrion) [high throughput direct assay: PMID 18614015]